MNXR95733: Aldehyde dehydrogenase decanal NAD

Reaction: decanoate + NADH + 2 H(+) = decanal + NAD(+) + H2O
Mass and charge balanced.
EC numbers: 1.2.1.3 (aldehyde dehydrogenase (NAD(+))); 1.2.1.48 (long-chain-aldehyde dehydrogenase); 1.2.1.5 (aldehyde dehydrogenase [NAD(P)(+)])

The same reaction in each source database:
- BiGG ALDD10 (Aldehyde dehydrogenase decanal NAD): Decanoate (n-C10:0) + 2 H+ + Nicotinamide adenine dinucleotide - reduced = H2O H2O + Nicotinamide adenine dinucleotide + Decanal C10H20O
- MetaCyc RXN-16653: decanal + NAD+ + H2O => decanoate + NADH + 2 H+
- Rhea 44104: decanal + NAD(+) + H2O = decanoate + NADH + 2 H(+)
- SABIO-RK 6786: NAD+ + H2O + Decanal = NADH + H+ + Decanoate
- ModelSEED rxn09956 (aldehyde dehydrogenase [NAD(P)+]; ALDEHYDE-DEHYDROGENASE-NADORNOP+-RXN.c.metaexp.CPD-3617_CPD-8490_NAD_NADH; ALDH; aldehyde dehydrogenase (decanal, NAD); aldehyde:NAD(P)+ oxidoreductase): H2O + NAD + Decanal = NADH + 2 H+ + Decanoate
